Pathway figure: LT pathway
Paper: A Novel 5-Lipoxygenase-Activating Protein Inhibitor, AM679, Reduces Inflammation in the Respiratory Syncytial Virus-Infected Mouse Eye . Alla Musiyenko, et al. Clin Vaccine Immunol. 2009 Nov;16(11):1654-1659. PMC2772391, F1
Candidate Homo sapiens genes, from OCR of the figure and alias matching: CYSLTR2, CYSLTR1, ALOX5AP

Caption: LT pathway. In this schematic, RSV triggers inflammatory cell release of arachidonic acid, activation of 5-LO and FLAP and synthesis of CysLTs (LTC4, LTD4, and LTE4) (). FLAP inhibitors, such as AM679, prevent all cellular LT synthesis.
